Dual regulatory effect of proprotein convertase subtilisin/kexin type 9 (PCSK9) on neuronal apoptosis
The dual behavior of PCSK9 in the regulation of apoptosis is crucial in Alzheimer’s disease progression (Review). QI WU, et al. Biomed Rep. 2014 Mar;2(2):167-171. PMC3917750, F1

Dual regulatory effect of proprotein convertase subtilisin/kexin type 9 (PCSK9) on neuronal apoptosis. Hyperlipidemia increases the lipid content in the brain, particularly oxidized LDL (ox-LDL). High ox-LDL levels may upregulate the PCSK9 expression in neurons. Neuronal apoptosis is induced through the NF-κB-Bcl-2/Bax-caspase 9-caspase 3 signaling pathway when PCSK9 expression increases. Additionally, through BACE1 degradation, PCSK9 may reduce amyloid β peptide (Aβ) generation by inhibiting the amyloid precursor protein/Aβ metabolic pathway, thereby decreasing neuronal apoptosis induced by Aβ.

Text mining of the figure suggests these Homo sapiens genes: PCSK9, BACE1, BAX
